dimethyl sulfone degradation

Organisms with evidence: not recorded in this copy
Source: MetaCyc

Identifier: PWY-6058
Pathway class: Sulfur Compound Metabolism
Expected taxonomic range: Bacteria

Reaction steps:
1. dimethyl sulfone + NADH + H+ => dimethyl sulfoxide + H2O + NAD+ (EC 1.8.1.17; RXN-9762)
   enzyme: dimethylsulfone reductase, gene not recorded
